Reaction: 1-hexadecanoyl,2-(11Z)-octadecenoyl-sn-glycerol 3-phosphate (MNXM145834) + CoA (MNXM727276) = (11Z)-octadecenoyl-coa (MNXM728523) + 1-hexadecanoyl-sn-glycero-3-phosphate (MNXM732965)
Not balanced or not checked.
Compounds:
- 1-hexadecanoyl,2-(11Z)-octadecenoyl-sn-glycerol 3-phosphate (MNXM145834; biggM:pa16018111Z)
- CoA (MNXM727276; chebi:57287), C21H32N7O16P3S, charge -4, SMILES CC(C)(COP(=O)([O-])OP(=O)([O-])OC[C@H]1O[C@@H](N2C=NC3=C2N=CN=C3N)[C@H](O)[C@@H]1OP(=O)([O-])[O-])[C@@H](O)C(=O)NCCC(=O)NCCS
- (11Z)-octadecenoyl-coa (MNXM728523; biggM:ocdcecoa)
- 1-hexadecanoyl-sn-glycero-3-phosphate (MNXM732965; chebi:57518), C19H37O7P, charge -2, SMILES CCCCCCCCCCCCCCCC(=O)OC[C@@H](O)COP(=O)([O-])[O-]

The same reaction in each source database:
- BiGG: Coenzyme A + 1-hexadecanoyl,2-(11Z)-octadecenoyl-sn-glycerol 3-phosphate = 1-hexadecanoyl-sn-glycerol 3-phosphate + (11Z)-octadecenoyl-coa

Names: 1-hexadecanoyl-sn-glycerol 3-phosphate O-acyltransferase ((11Z)-C18:1) (CoA substrate)

Source identifiers: BiGG AGPATCOA16018111Z
MetaNetX MNXR138025
